MNXR152352: UDPglucose:2-hydroxy-2-methylpropanenitrile beta-D-glucosyltransferase

Reaction: UDP (MNXM1102128) + linamarin (MNXM1103402) + H(+) (MNXM1) = UDP-alpha-D-glucose (MNXM1364019) + 2-hydroxy-2-methylpropanenitrile (MNXM2066)
Mass and charge balanced.
Compounds:
- UDP (MNXM1102128; chebi:58223), C9H11N2O12P2, charge -3, SMILES O=C1C=CN([C@@H]2O[C@H](COP(=O)([O-])OP(=O)([O-])[O-])[C@@H](O)[C@H]2O)C(=O)N1
- linamarin (MNXM1103402; chebi:16441), C10H17NO6, charge 0, SMILES CC(C)(C#N)O[C@@H]1O[C@H](CO)[C@@H](O)[C@H](O)[C@H]1O
- H(+) (MNXM1; mnx:PROTON), H, charge 1, SMILES [H+]
- UDP-alpha-D-glucose (MNXM1364019; chebi:58885), C15H22N2O17P2, charge -2, SMILES O=C1C=CN([C@@H]2O[C@H](COP(=O)([O-])OP(=O)([O-])O[C@H]3O[C@H](CO)[C@@H](O)[C@H](O)[C@H]3O)[C@@H](O)[C@H]2O)C(=O)N1
- 2-hydroxy-2-methylpropanenitrile (MNXM2066; chebi:15348), C4H7NO, charge 0, SMILES CC(C)(O)C#N
EC numbers: 2.4.1.63 (linamarin synthase)

The same reaction in each source database:
- KEGG R03625 (UDPglucose:2-hydroxy-2-methylpropanenitrile beta-D-glucosyltransferase): UDP-glucose + Acetone cyanohydrin <=> UDP + Linamarin
- MetaCyc LINAMARIN-SYNTHASE-RXN: UDP-alpha-D-glucose + 2-hydroxy-2-methylpropanenitrile => H+ + linamarin + UDP
- Rhea 20009: 2-hydroxy-2-methylpropanenitrile + UDP-alpha-D-glucose = linamarin + UDP + H(+)
- ModelSEED rxn02589 (UDPglucose:2-hydroxy-2-methylpropanenitrile beta-D-glucosyltransferase; Linamarin synthase; R03625; UDP glucose ketone cyanohydrin glucosyltransferase; UDP-glucose:2-hydroxy-2-methylpropanenitrile beta-D-glucosyltransferase; UDP-glucose:ketone cyanohydrin beta-glucosyltransferase; UDPglucose:2-hydroxy-2-methylpropanenitrile; beta-D-glucosyltransferase; linamarin synthase; uridine diphosphate-glucose-ketone cyanohydrin beta-glucosyltransferase; uridine diphosphoglucose-ketone cyanohydrin glucosyltransferase; uridine diphosphoglucose-ketone glucosyltransferase): UDP + Linamarin = UDP-glucose + Acetone cyanhydrin
- ModelSEED rxn20039 (uridine diphosphoglucose-ketone glucosyltransferase; LINAMARIN-SYNTHASE-RXN.c; UDP glucose ketone cyanohydrin glucosyltransferase; UDP-glucose:2-hydroxy-2-methylpropanenitrile beta-D-glucosyltransferase; UDP-glucose:ketone cyanohydrin beta-glucosyltransferase; linamarin synthase; uridine diphosphate-glucose-ketone cyanohydrin beta-glucosyltransferase; uridine diphosphoglucose-ketone cyanohydrin glucosyltransferase): Acetone cyanhydrin + UDP-GLUCOSE = UDP + Linamarin
- ModelSEED rxn31749 (Linamarin synthase; UDP glucose ketone cyanohydrin glucosyltransferase; UDP-glucose:2-hydroxy-2-methylpropanenitrile beta-D-glucosyltransferase; UDP-glucose:ketone cyanohydrin beta-glucosyltransferase; UDPglucose:2-hydroxy-2-methylpropanenitrile; UDPglucose:2-hydroxy-2-methylpropanenitrile beta-D-glucosyltransferase; beta-D-glucosyltransferase; linamarin synthase; rxn434_r; uridine diphosphate-glucose-ketone cyanohydrin beta-glucosyltransferase; uridine diphosphoglucose-ketone cyanohydrin glucosyltransferase; uridine diphosphoglucose-ketone glucosyltransferase): UDP-glucose + Acetone cyanhydrin = UDP + Linamarin
